enabled by MPS2 Scer
GO-CAM causal activity model. Organism: Saccharomyces cerevisiae S288C.

Activities:
1. cytoskeleton-nuclear membrane anchor activity, enabled by MPS2 [PMID 32967926]
   occurs in: meiotic nuclear membrane microtubule tethering complex [PMID 32967926]; chromosome, telomeric region [PMID 32967926]
   part of: meiotic telomere tethering at nuclear periphery [PMID 32967926]

Gene products: MPS2